Pathway: AMP biosynthesis via de novo pathway
Organism: Neisseria gonorrhoeae (strain NCCP11945)

Class: Purine metabolism

Sub-pathway: AMP from IMP
Step 1 of 2: Adenylosuccinate synthetase, gene purA (NGK_0558), UniProt B4RK98, EC 6.3.4.4
  IMP + L-aspartate + GTP = N(6)-(1,2-dicarboxyethyl)-AMP + GDP + phosphate + 2 H(+) [RHEA:15753]
  Cofactors: Mg(2+)
  Location: Cytoplasm
  Function: Plays an important role in the de novo pathway of purine nucleotide biosynthesis. Catalyzes the first committed step in the biosynthesis of AMP from IMP.
  Evidence for the pathway: by sequence model
